# Alaproclate (USAN/INN)
KEGG drug D02787

Properties
* Formula: C13H18ClNO2
* Exact mass: 255.1026
* Mol weight: 255.74

Efficacy
* Antidepressant, Selective serotonin reuptake inhibitor (SSRI)

Targets
* SLC6A4 (HTT)

Pathways of the targets
* Serotonergic synapse (hsa04726)

Class
* Neuropsychiatric agent
* DG01659  Selective serotonin reuptake inhibitor (SSRI)

Classification
* Anatomical Therapeutic Chemical (ATC) classification > N NERVOUS SYSTEM > N06 PSYCHOANALEPTICS > N06A ANTIDEPRESSANTS > N06AB Selective serotonin reuptake inhibitors > N06AB07 Alaproclate
* Drug groups > Neuropsychiatric agent > DG01659  Selective serotonin reuptake inhibitor (SSRI)
* Target-based classification of drugs > Transporters > Solute carrier family > SLC6 > SLC6A4 (HTT)

Comment
* ATC code: N06AB07

Cross-references
* CAS: 60719-82-6
* PubChem: 17396945
* LigandBox: D02787
* J-GLOBAL: J244.986B
